Rpl7l1 (MGI:MGI:1913479)
Organism: Mus musculus
Type: Gene Ontology causal activity model

Annotated activities:
- Rpl7l1 acts causally upstream of or within blastocyst formation [mutant phenotype: PMID 23211737]
Other statements:
- Rpl7l1 (located in nucleolus) [direct assay: PMID 23211737]